Relations of Homo sapiens UGT2A1 in KEGG, through Pathway Commons
The pairs below are inferred automatically from reactions and complexes. Any citations are for those, not for the pair itself.

UGT2A1 catalyses a step that follows the step catalysed by ENTPD3; EXTL3; GBGT1; GCNT3; GCNT4; PLOD3; PNPT1.
UGT2A1 catalyses a step that precedes the step catalysed by AK3; ENTPD3; ENTPD5; EXTL3; GBGT1; GCNT3; GCNT4; PLOD3; PNPT1.